Pathway: phospholipid metabolism
Organism: Polynucleobacter necessarius subsp. necessarius (strain STIR1)

Class: Lipid metabolism

Member: Phosphate acyltransferase, gene plsX (Pnec_0404), UniProt B1XTK5, EC 2.3.1.274
  a fatty acyl-[ACP] + phosphate = an acyl phosphate + holo-[ACP] [RHEA:42292]
  Location: Cytoplasm
  Function: Catalyzes the reversible formation of acyl-phosphate (acyl-PO(4)) from acyl-[acyl-carrier-protein] (acyl-ACP). This enzyme utilizes acyl-ACP as fatty acyl donor, but not acyl-CoA.
  Evidence for the pathway: by sequence model
